RHEA:61880: 1-O-methyl-20-hydroxy-(5Z,8Z,11Z,14Z)-eicosatetraenoate + O2 = 1-O-methyl-12-hydroperoxy-20-hydroxy-(5Z,8Z,10E,14Z)-eicosatetraenoate

Left side:
- 1-O-methyl-20-hydroxy-(5Z,8Z,11Z,14Z)-eicosatetraenoate [20-HETE methyl ester]: CHEBI:145032; formula C21H34O3, charge 0; SMILES COC(=O)CCC/C=C\C/C=C\C/C=C\C/C=C\CCCCCO
- O2 [dioxygen]: CHEBI:15379; formula O2, charge 0; SMILES O=O
Right side:
- 1-O-methyl-12-hydroperoxy-20-hydroxy-(5Z,8Z,10E,14Z)-eicosatetraenoate [methyl 12-hydroperoxy-20-hydroxy-(5Z,8Z,10E,14Z)-icosatetraenoate]: CHEBI:145034; formula C21H34O5, charge 0; SMILES COC(=O)CCC/C=C\C/C=C\C=C\C(C/C=C\CCCCCO)OO
Reaction SMILES (left to right): COC(=O)CCC/C=C\C/C=C\C/C=C\C/C=C\CCCCCO.O=O>>COC(=O)CCC/C=C\C/C=C\C=C\C(C/C=C\CCCCCO)OO
Status: approved, chemically balanced.

Enzymes curated in Swiss-Prot (3 proteins, 3 organisms):
- Mus musculus (Mouse): Alox12b, Arachidonate 12-lipoxygenase, 12R-type (O70582; physiological direction left-to-right; experimental; PMID:16129665)
- Homo sapiens (Human): ALOX12B, Arachidonate 12-lipoxygenase, 12R-type (O75342; physiological direction left-to-right; by similarity)
- Rattus norvegicus (Rat): Alox12b, Arachidonate 12-lipoxygenase, 12R-type (Q2KMM4; physiological direction left-to-right; by similarity)

Literature: PMID:16129665
